Pcbp2 (MGI:MGI:108202)
Organism: Mus musculus
Type: Gene Ontology causal activity model

Annotated activities:
- Pcbp2 has C-rich single-stranded DNA binding [PMID 8208614]
- Pcbp2 has DNA binding [PMID 8367306]
- Pcbp2 has protein binding; input Hnrnpl [PMID 8871564]
- Pcbp2 has protein binding; input Ybx1 [PMID 8871564]
- Pcbp2 has protein binding; input Igf2bp3 [PMID 8871564]
- Pcbp2 has protein binding; input Srsf7 [PMID 8871564]
- Pcbp2 has protein binding; input Flna [PMID 8871564]
Other statements:
- Pcbp2 (located in nucleus) [PMID 8871564]